Pathway: lipid IV(A) biosynthesis
Organism: Shewanella sp. (strain ANA-3)

Class: Glycolipid biosynthesis

Sub-pathway: lipid IV(A) from (3R)-3-hydroxytetradecanoyl-[acyl-carrier-protein] and UDP-N-acetyl-alpha-D-glucosamine
Step 2 of 6: UDP-3-O-acyl-N-acetylglucosamine deacetylase, gene lpxC (Shewana3_3738), UniProt A0L1N7, EC 3.5.1.108
  a UDP-3-O-[(3R)-3-hydroxyacyl]-N-acetyl-alpha-D-glucosamine + H2O = a UDP-3-O-[(3R)-3-hydroxyacyl]-alpha-D-glucosamine + acetate [RHEA:67816]
  Cofactors: Zn(2+)
  Evidence for the pathway: by sequence model
Step 4 of 6: UDP-2,3-diacylglucosamine hydrolase, gene lpxH (Shewana3_2666), UniProt A0KYM4, EC 3.6.1.54
  UDP-2-N,3-O-bis[(3R)-3-hydroxytetradecanoyl]-alpha-D-glucosamine + H2O = 2-N,3-O-bis[(3R)-3-hydroxytetradecanoyl]-alpha-D-glucosaminyl 1-phosphate + UMP + 2 H(+) [RHEA:25213]
  Cofactors: Mn(2+)
  Location: Cell inner membrane; Peripheral membrane protein; Cytoplasmic side
  Function: Hydrolyzes the pyrophosphate bond of UDP-2,3-diacylglucosamine to yield 2,3-diacylglucosamine 1-phosphate (lipid X) and UMP by catalyzing the attack of water at the alpha-P atom. Involved in the biosynthesis of lipid A, a phosphorylated glycolipid that anchors the lipopolysaccharide to the outer membrane of the cell.
  Evidence for the pathway: by sequence model
Step 6 of 6: Tetraacyldisaccharide 4'-kinase, gene lpxK (Shewana3_2583), UniProt A0KYE1, EC 2.7.1.130
  a lipid A disaccharide + ATP = a lipid IVA + ADP + H(+) [RHEA:67840]
  Function: Transfers the gamma-phosphate of ATP to the 4'-position of a tetraacyldisaccharide 1-phosphate intermediate (termed DS-1-P) to form tetraacyldisaccharide 1,4'-bis-phosphate (lipid IVA).
  Evidence for the pathway: by sequence model
